References for The Fatty Acid Binding Protein (FABP) Family (TC 8.A.33)
============================================================

Ghanbarpour, A., M. Nairat, M. Nosrati, E.M. Santos, C. Vasileiou, M. Dantus, B. Borhan, and J.H. Geiger. (2019). Mimicking Microbial Rhodopsin Isomerization in a Single Crystal. J. Am. Chem. Soc. 141: 1735-1741.
Gutiérrez-González, L.H., C. Ludwig, C. Hohoff, M. Rademacher, T. Hanhoff, H. Rüterjans, F. Spener, and C. Lücke. (2002). Solution structure and backbone dynamics of human epidermal-type fatty acid-binding protein (E-FABP). Biochem. J. 364: 725-737.
Maunder, E., J.A. Rothschild, A.M. Fritzen, A.B. Jordy, B. Kiens, M.J. Brick, W.B. Leigh, W.L. Chang, and A.E. Kilding. (2023). Skeletal muscle proteins involved in fatty acid transport influence fatty acid oxidation rates observed during exercise. Pflugers Arch 475: 1061-1072.
Murillo-Rodriguez, E., J.C. Pastrana-Trejo, M. Salas-Crisóstomo, and M. de-la-Cruz. (2017). The endocannabinoid system modulating levels of consciousness, emotions and likely dream contents. CNS Neurol Disord Drug Targets. [Epub: Ahead of Print]
Qian, S., Z. Yang, X. Zhang, R. Li, Y. Sun, Z. Zhang, Y. He, Y. Song, Z. Tang, J. Ding, S. Lu, L. Yu, X. Song, Z. Yin, and Z. Tian. (2024). Novel therapeutic approach for psoriasis: Upregulating FcRn to inhibit ferroptosis and alleviate lesional skin. Free Radic Biol Med 224: 797-808.
Reboul, E. (2013). Absorption of vitamin A and carotenoids by the enterocyte: focus on transport proteins. Nutrients 5: 3563-3581.
Schwenk, R.W., G.P. Holloway, J.J. Luiken, A. Bonen, and J.F. Glatz. (2010). Fatty acid transport across the cell membrane: regulation by fatty acid transporters. Prostaglandins Leukot Essent Fatty Acids 82: 149-154.
Siegenthaler, G., R. Hotz, D. Chatellard-Gruaz, L. Didierjean, U. Hellman, and J.H. Saurat. (1994). Purification and characterization of the human epidermal fatty acid-binding protein: localization during epidermal cell differentiation in vivo and in vitro. Biochem. J. 1994 302: 363-371.
Wang, G., F. Burczynski, J. Anderson, and G. Zhong. (2007). Effect of host fatty acid-binding protein and fatty acid uptake on growth of Chlamydia trachomatis L2. Microbiology. 153: 1935-1939.